A biochemical reaction

Equation:
O-Phospho-L-serine + Thiocarboxy-[sulfur-carrier protein] <=> [Sulfur-carrier protein]-Gly-NH-CH2-C(O)-S-L-cysteine + Orthophosphate

Compounds:
Orthophosphate (C00009, H3PO4)
O-Phospho-L-serine (C01005, C3H8NO6P)
Thiocarboxy-[sulfur-carrier protein] (C15814, C4H7N2O2SR)
[Sulfur-carrier protein]-Gly-NH-CH2-C(O)-S-L-cysteine (C20729, C7H12N3O4SR)

Substrate-product pairs:
Thiocarboxy-[sulfur-carrier protein] / [Sulfur-carrier protein]-Gly-NH-CH2-C(O)-S-L-cysteine (RC03225)

Name of this reaction: O-phospho-L-serine:thiocarboxy-[sulfur-carrier protein] 2-amino-2-carboxyethyltransferase
KEGG reaction R10610

Enzymes:
[CysO sulfur-carrier protein]-thiocarboxylate-dependent cysteine synthase (EC 2.5.1.113)

Orthologs:
[CysO sulfur-carrier protein]-thiocarboxylate-dependent cysteine synthase (cysM, K21148)

Cross-references:
RHEA: 48743
